Pathway figure: Inhibition of HSP90 sensitizes a novel Raf/ERK dual inhibitor CY-9d in triple-negative breast cancer cells
Paper: Inhibition of HSP90 sensitizes a novel Raf/ERK dual inhibitor CY-9d in triple-negative breast cancer cells. Yujuan Chen, et al. Oncotarget. 2017 Nov 28;8(61):104193-104205. PMC5732798, Figure 7

Caption: (A) Canonical Raf/MEK/ERK cascade in ER/PR positive breast cancer with IQGAP1 as scaffold; (B) HSP90 as a bypass pathway to the down-regulated IQGAP1 induced Raf/MEK/ERK-independent of CY-9d via client proteins including EGFR in TNBC.
